ATP2B1 (Homo sapiens): relations recorded in HumanCyc
The pairs below are inferred automatically from reactions and complexes. Any citations are for those, not for the pair itself.

ATP2B1 catalyses a step that follows the step catalysed by SLC24A1 [PMID 1309948, 2457808, 2844759, 5961668, 6218823, 8107964 and 56 more]; SLC8A3 [PMID 1309948, 1374913, 2457808, 2844759, 5961668, 6218823 and 56 more].
ATP2B1 catalyses a step that precedes the step catalysed by SLC24A1 [PMID 1309948, 2457808, 2844759, 5961668, 6218823, 8107964 and 56 more]; SLC8A3 [PMID 1309948, 1374913, 2457808, 2844759, 5961668, 6218823 and 54 more].
ATP2B1 controls transport of the chemical calcium(2+) [PMID 1309948, 2457808, 2844759, 5961668, 6218823, 7876199 and 53 more].